2-methoxy-5-((3,4,5-trimethosyphenyl)seleninyl)phenol
Homo sapiens, Comparative Toxicogenomics Database, MeSH C000612164

2-methoxy-5-((3,4,5-trimethosyphenyl)seleninyl)phenol results in decreased expression of protein:
- CDC42, CDH5, EPHA2, MMP2, TWIST1, VIM (PMID 32717189)

2-methoxy-5-((3,4,5-trimethosyphenyl)seleninyl)phenol results in increased expression of protein:
- CDH1 (PMID 32717189)

2-methoxy-5-((3,4,5-trimethosyphenyl)seleninyl)phenol results in decreased expression of mRNA:
- VEGFA (PMID 32717189)

2-methoxy-5-((3,4,5-trimethosyphenyl)seleninyl)phenol results in decreased secretion of protein:
- VEGFA (PMID 32717189)

Interactions in context:
- 2-methoxy-5-((3,4,5-trimethosyphenyl)seleninyl)phenol results in decreased expression of and results in decreased activity of MMP9 protein (PMID 32717189)

Effects on cell and tissue processes:
- 2-methoxy-5-((3,4,5-trimethosyphenyl)seleninyl)phenol results in decreased cell adhesion, in Breast, Cell Line, Tumor (PMID 32717189)
- 2-methoxy-5-((3,4,5-trimethosyphenyl)seleninyl)phenol inhibits the reaction [VEGFA protein results in increased cell chemotaxis], in Breast, Cell Line, Tumor (PMID 32717189)
- 2-methoxy-5-((3,4,5-trimethosyphenyl)seleninyl)phenol results in decreased cell chemotaxis, in Breast, Cell Line, Tumor (PMID 32717189)
- 2-methoxy-5-((3,4,5-trimethosyphenyl)seleninyl)phenol results in decreased filamentous actin, in Breast, Cell Line, Tumor (PMID 32717189)
- 2-methoxy-5-((3,4,5-trimethosyphenyl)seleninyl)phenol results in decreased tube formation, in Breast, Cell Line, Tumor (PMID 32717189)
- 2-methoxy-5-((3,4,5-trimethosyphenyl)seleninyl)phenol inhibits the reaction [VEGFA protein results in increased wound healing, spreading of cells], in Breast, Cell Line, Tumor (PMID 32717189)
- 2-methoxy-5-((3,4,5-trimethosyphenyl)seleninyl)phenol results in decreased wound healing, spreading of cells, in Breast, Cell Line, Tumor (PMID 32717189)
